Trichostatin A attenuates ventilation-augmented epithelial-mesenchymal transition in mice with bleomycin-induced acute lung injury by suppressing the Akt pathway
Trichostatin A attenuates ventilation-augmented epithelial-mesenchymal transition in mice with bleomycin-induced acute lung injury by suppressing the Akt pathway. Li-Fu Li, et al. PLoS One. 2017;12(2):e0172571. PMC5325309, F9

Bleomycin-induced augmentation of mechanical stretch-mediated cytokine production and EMT were attenuated by the administration of trichostatin A and with Akt heterozygous knockout. Akt+/- = Akt-deficient mice; EMT = epithelial-mesenchymal transition; HDAC = histone deacetylase; MMP-9 = matrix metalloproteinase-9; PAI-1 = plasminogen activator inhibitor-1; TSA = trichostatin A.
